Regulator: C5 convertase complex
Type: complex
Organism: Homo sapiens
Identifier: SIGNOR-C312
Members: C3, C3 convertase complex

Targets:
- C5 convertase complex (complex) up-regulates the activity of C5 by cleavage at Arg751, Arg677. PMID 31331124